Reaction: 2 D-glucose = D-cellobiose + H2O
Mass and charge balanced.

The same reaction in each source database:
- BiGG: 2 D-Glucose = H2O H2O + Cellobiose
- KEGG: Cellobiose + H2O <=> 2 D-Glucose
- MetaCyc: D-cellobiose + H2O => 2 D-glucopyranose
- ModelSEED: H2O + CELB = 2 D-Glucose

Names: Beta-glucosidase; Beta glucosidase periplasmic; Beta glucosidase cellobiose; cellobiose glucohydrolase; R00306; beta-glucosidase (cellobiose); BG(CELLB); rxn566_r; beta-glucosidase; glycosylceramidase; glucan 1,4-beta-glucosidase
EC numbers: 3.2.1.21 (beta-glucosidase); 3.2.1.62 (glycosylceramidase); 3.2.1.74 (glucan 1,4-beta-glucosidase)
Source identifiers: BiGG BGLA, BiGG BGLApp, BiGG BG_CELLB, KEGG R00306, MetaCyc RXN-22894, ModelSEED rxn00222, ModelSEED rxn30251, ModelSEED rxn32119
MetaNetX MNXR151542
